# Mepenzolate bromide and phenobarbital
KEGG drug D04059
Also called: Trancolon P (TN)

[Properties]
- Component: Mepenzolate bromide, Phenobarbital

[Efficacy]
- Prokinetic

[Interactions]
- CYP induction: CYP3A [HSA:
- 1576
- 1577
- 1551
- ]
- DDI search

[Class]
- Metabolizing enzyme inducer
- DG02853
- CYP3A/CYP3A4 inducer

[Comment]
- Phenobarbital is an inducer of CYP3A.

[Cross-references]
- PubChem:
- 17398019
